Reaction: NADP+ + Cyclohex-2-en-1-ol <-> H+ + NADPH + Cyclohex-2-enone (SABIO-RK)

Enterobacter cloacae: With NAD(+) or NADP(+) as acceptor (EC 1.1.1), onr (P71278). Source: H-tunneling in the multiple H-transfers of the catalytic cycle of morphinone reductase and in the reductive half-reaction of the homologous pentaerythritol tetranitrate reductase (PMID 12941965).
  NADPH + H+ + Cyclohex-2-enone => NADP+ + Cyclohex-2-en-1-ol
Mesocricetus auratus: carbonyl reductase (NADPH) (EC 1.1.1.184).
  NADP+ + Cyclohex-2-en-1-ol => NADPH + Cyclohex-2-enone + H+; rate law Michaelis-Menten; recombinant; pH 7, 25 °C; concentration(NADP+) 0.001 M, Km(NADP+) 0.0014 M, concentration(Cyclohex-2-en-1-ol) 0.01 M, Vmax/Km(NADP+) 0.1833 katal M^-1 g^-1, Vmax 0.00025 katal g^-1
  NADP+ + Cyclohex-2-en-1-ol => Cyclohex-2-enone + NADPH + H+; rate law Michaelis-Menten; recombinant; pH 7, 25 °C; concentration(NADP+) 0.001 M, Vmax 0.00025 katal g^-1, concentration(Cyclohex-2-en-1-ol) 0.01 M, Km(Cyclohex-2-en-1-ol) 5.4e-05 M
Mesocricetus auratus: carbonyl reductase (NADPH) (EC 1.1.1.184), Q9Z245. Source: Enzymatic characteristics and subcellular distribution of a short-chain dehydrogenase/reductase family protein, P26h, in hamster testis and epididymis (PMID 11141073).
  NADP+ + Cyclohex-2-en-1-ol => NADPH + Cyclohex-2-enone + H+; tissue testis; rate law Michaelis-Menten; recombinant; pH 6, 25 °C; concentration(Cyclohex-2-en-1-ol) 0.01 M, concentration(NADP+) 0.001 M, Km(NADP+) 0.0018 M
  Cyclohex-2-en-1-ol + NADP+ => NADPH + H+ + Cyclohex-2-enone; tissue testis
  NADP+ + Cyclohex-2-en-1-ol => Cyclohex-2-enone + NADPH + H+; tissue epididymis; rate law Michaelis-Menten; pH 7, 25 °C; Km(NADP+) 0.0018 M, concentration(Cyclohex-2-en-1-ol) 0.01 M, concentration(NADP+) 0.001 M
  Cyclohex-2-en-1-ol + NADP+ => NADPH + H+ + Cyclohex-2-enone; tissue testis; rate law Michaelis-Menten; pH 7, 25 °C; concentration(Cyclohex-2-en-1-ol) 0.01 M, Km(NADP+) 0.0014 M, concentration(NADP+) 0.001 M
Mus musculus: With NAD(+) or NADP(+) as acceptor (EC 1.1.1), Akr1c21 (Q91WR5). Source: Mouse liver dihydrodiol dehydrogenases. Identity of the predominant and a minor form with 17 beta-hydroxysteroid dehydrogenase and aldehyde reductase (PMID 3276326).
  Cyclohex-2-en-1-ol + NADP+ => NADPH + Cyclohex-2-enone + H+; tissue liver; pH 10, 25 °C; concentration(NADP+) 0.00025 M, Vmax 5.683e-05 mol s^-1 g^-1, Km(Cyclohex-2-en-1-ol) 0.000169 M
Mus musculus: carbonyl reductase (NADPH) (EC 1.1.1.184).
  NADP+ + Cyclohex-2-en-1-ol => NADPH + H+ + Cyclohex-2-enone; rate law Michaelis-Menten; pH 7, 25 °C; Vmax 0.000105 katal g^-1, Vmax/Km(Cyclohex-2-en-1-ol) 0.3833 katal M^-1 g^-1, Km(Cyclohex-2-en-1-ol) 0.00028 M, concentration(NADP+) 0.00025 M
  Cyclohex-2-en-1-ol + NADP+ => Cyclohex-2-enone + H+ + NADPH; rate law Michaelis-Menten; recombinant; pH 7, 25 °C; kcat 2.4 s^-1, concentration(Cyclohex-2-en-1-ol) 0.005 M, Km(NADP+) 3e-06 M, kcat/Km(NADP+) 8e+05 M^-1 s^-1
  NADP+ + Cyclohex-2-en-1-ol => H+ + NADPH + Cyclohex-2-enone; rate law Michaelis-Menten; recombinant; pH 7, 25 °C; concentration(NADP+) 0.0005 M, Km(Cyclohex-2-en-1-ol) 0.00024 M, kcat/Km(Cyclohex-2-en-1-ol) 1e+04 M^-1 s^-1, kcat 2.4 s^-1
Rattus norvegicus: estradiol 17beta-dehydrogenase (EC 1.1.1.62), Akr1c1 (Q3MHS3). Source: Molecular cloning of a novel type of rat cytoplasmic 17beta-hydroxysteroid dehydrogenase distinct from the type 5 isozyme (PMID 16788056).
  NADP+ + Cyclohex-2-en-1-ol => H+ + Cyclohex-2-enone + NADPH; tissue liver; rate law Michaelis-Menten; recombinant; pH 7.4, 25 °C; kcat/Km(Cyclohex-2-en-1-ol) 8.333 M^-1 s^-1, concentration(NADP+) 0.001 M, kcat 0.05833 s^-1, Km(Cyclohex-2-en-1-ol) 0.007 M